eIF4B can stimulate eIF4A
Impact of Eukaryotic Translation Initiation Factors on Breast Cancer: Still Much to Investigate. Qin Chen, et al. Cancers (Basel). 2020 Jul;12(7):1984. PMC7409344, F3

eIF4B can stimulate eIF4A []. eIF4E is involved in cap-dependent translation, in cell divisions, survival and angiogenesis []. A knockdown of eIF4E leads to an activation of the Wnt/beta-catenin pathway, with anti-proliferative and pro-apoptotic effects []. A knockdown of eIF4E also reduces cell migration and invasion []. Insulin and other growth factors could stimulate 4E-BP1 []. mTOR phosphorylates 4E-BP1 which frees eIF4E [].

Candidate Homo sapiens genes, from OCR of the figure and alias matching: CTNNB1, EIF4E, EIF4B
